Left side:
- 1-octadecanoyl-sn-glycero-3-phosphate [1-stearoyl-sn-glycero-3-phosphate(2−)]: CHEBI:74565; formula C21H41O7P, charge -2; SMILES CCCCCCCCCCCCCCCCCC(=O)OC[C@@H](O)COP(=O)([O-])[O-]
- H2O [water]: CHEBI:15377; formula H2O, charge 0; SMILES O
Right side:
- 1-octadecanoyl-sn-glycerol [1-stearoyl-sn-glycerol]: CHEBI:75550; formula C21H42O4, charge 0; SMILES CCCCCCCCCCCCCCCCCC(=O)OC[C@@H](O)CO
- phosphate [hydrogenphosphate]: CHEBI:43474; formula HO4P, charge -2; SMILES O=P([O-])([O-])O
Reaction SMILES (left to right): CCCCCCCCCCCCCCCCCC(=O)OC[C@@H](O)COP(=O)([O-])[O-].[H]O[H]>>CCCCCCCCCCCCCCCCCC(=O)OC[C@@H](O)CO.O=P([O-])([O-])O
Status: approved, chemically balanced.

Enzymes curated in Swiss-Prot (3 proteins, 3 organisms):
- Homo sapiens (Human): EPHX2, Bifunctional epoxide hydrolase 2 (P34913; physiological direction left-to-right; experimental; PMID:22217705, PMID:22387545)
- Mus musculus (Mouse): Ephx2, Bifunctional epoxide hydrolase 2 (P34914; physiological direction left-to-right; by similarity)
- Rattus norvegicus (Rat): Ephx2, Bifunctional epoxide hydrolase 2 (P80299; physiological direction left-to-right; by similarity)

Literature: PMID:22217705, PMID:22387545

These participants make up RHEA:53596: 1-octadecanoyl-sn-glycero-3-phosphate + H2O = 1-octadecanoyl-sn-glycerol + phosphate
Gene Ontology function: GO:0052642 lysophosphatidic acid phosphatase activity
Specific form of: a 1-acyl-sn-glycero-3-phosphate + H2O = a 1-acyl-sn-glycerol + phosphate (RHEA:33155)
